Reaction: GTP + D-Mannose 1-phosphate <-> Diphosphate + GDP-D-mannose (SABIO-RK)

Bos taurus: mannose-1-phosphate guanylyltransferase (EC 2.7.7.13), GMPPB (Q2YDJ9). Source: Regulation of the synthesis of nucleoside diphosphate sugars in reticulo-endothelial tissues (PMID 1149741).
  - GTP + D-Mannose 1-phosphate => Diphosphate + GDP-D-mannose; tissue mesenteric lymph node; rate law Competitive product inhibition; pH 7.5, 37 °C; concentration(D-Mannose 1-phosphate) 0.005 M, Ki(GDP-D-mannose) 3e-05 M, concentration(GDP-D-mannose) 0 to 0.0001 M, concentration(GTP) 7.5e-05 to 0.001 M, Km(GTP) 6e-05 M
Pseudomonas aeruginosa: mannose-1-phosphate guanylyltransferase (EC 2.7.7.13).
  - GTP + D-Mannose 1-phosphate => Diphosphate + GDP-D-mannose; rate law Michaelis-Menten; pH 7.6, 25 °C; Vmax 9.467e-05 mol s^-1 g^-1, concentration(GTP) 1e-05 to 0.0001 M, Km(GTP) 2.95e-05 M, concentration(Mg2+) 0.01 M, concentration(D-Mannose 1-phosphate) 0.001 M
  - Diphosphate + GDP-D-mannose => D-Mannose 1-phosphate + GTP; rate law Michaelis-Menten; pH 7.6, 25 °C; concentration(Mg2+) 0.01 M, Km(GDP-D-mannose) 1.42e-05 M, concentration(Diphosphate) 0.001 M, Vmax 8.617e-05 mol s^-1 g^-1, concentration(GDP-D-mannose) 0.0002 to 0.004 M
Pseudomonas aeruginosa: mannose-1-phosphate guanylyltransferase (EC 2.7.7.13), algA (P07874). Source: Purification and characterization of phosphomannose isomerase-guanosine diphospho-D-mannose pyrophosphorylase. A bifunctional enzyme in the alginate biosynthetic pathway of Pseudomonas aeruginosa (PMID 1846611).
  - GTP + D-Mannose 1-phosphate => Diphosphate + GDP-D-mannose; cofactor Mg2+; rate law Michaelis-Menten; pH 7.6, 25 °C; Vmax 9.467e-05 mol s^-1 g^-1, concentration(Mg2+) 0.01 M, concentration(D-Mannose 1-phosphate) 8e-06 to 5e-05 M, Km(D-Mannose 1-phosphate) 2.05e-05 M, concentration(GTP) 0.001 M
Sus scrofa: mannose-1-phosphate guanylyltransferase (EC 2.7.7.13).
  - GTP + D-Mannose 1-phosphate => Diphosphate + GDP-D-mannose; pH 7.5, 37 °C; Vmax 3.667e-12 mol/s, Km(GTP) 0.0001 M, concentration(D-Mannose 1-phosphate) 0.0002 M, concentration(GTP) 0 to 0.01 M
  - GDP-D-mannose + Diphosphate => D-Mannose 1-phosphate + GTP; pH 7.5, 37 °C; concentration(GDP-D-mannose) 0.0005 M, concentration(Diphosphate) 0 to 0.005 M, Km(Diphosphate) 3.1e-05 M, Vmax 2.767e-10 mol/s
Sus scrofa: mannose-1-phosphate guanylyltransferase (EC 2.7.7.13), GMPPB (P0C5I2). Source: GDP-mannose pyrophosphorylase. Purification to homogeneity, properties, and utilization to prepare photoaffinity analogs (PMID 7688733).
  - GTP + D-Mannose 1-phosphate => Diphosphate + GDP-D-mannose; tissue liver; pH 7.5, 37 °C; concentration(GTP) 0.00083 M, concentration(D-Mannose 1-phosphate) 0 to 0.002 M, Km(D-Mannose 1-phosphate) 0.00013 M, Vmax 1.05e-11 mol/s
  - GDP-D-mannose + Diphosphate => GTP + D-Mannose 1-phosphate; tissue liver; pH 7.5, 37 °C; concentration(Diphosphate) 0.0005 M, Km(GDP-D-mannose) 2e-05 M, Vmax 4.5e-10 mol/s, concentration(GDP-D-mannose) 0 to 0.0001 M